Reaction: H+ + NADPH + O2 + 2-Naphthoic acid <-> H2O + NADP+ + 6-Hydroxy-2-naphthoic acid (SABIO-RK)

Helianthus tuberosus: trans-cinnamate 4-monooxygenase (EC 1.14.14.91), CYP73A1 (Q04468). Source: Design of fluorescent substrates and potent inhibitors of CYP73As, P450s that catalyze 4-hydroxylation of cinnamic acid in higher plants (PMID 9398253).
  2-Naphthoic acid + NADPH + H+ + O2 => NADP+ + H2O + 6-Hydroxy-2-naphthoic acid; tissue tuber
Sorghum bicolor: trans-cinnamate 4-monooxygenase (EC 1.14.14.91), CPR (C5YJG8). Source: Structure and Function of the Cytochrome P450 Monooxygenase Cinnamate 4-hydroxylase from Sorghum bicolor (PMID 32332088).
  H+ + 2-Naphthoic acid + NADPH + O2 => 6-Hydroxy-2-naphthoic acid + H2O + NADP+; rate law Michaelis-Menten; recombinant; 30 °C; Km(2-Naphthoic acid) 7.6e-07 ± 2.2e-07 M, concentration(2-Naphthoic acid) 0 to 3e-05 M, concentration(unknown compound) 4e-09 M, Vmax 0.1283 ± 0.003333 s^-1, concentration(NADPH) 0.00012 M
  NADPH + H+ + O2 + 2-Naphthoic acid => 6-Hydroxy-2-naphthoic acid + H2O + NADP+; rate law Michaelis-Menten; recombinant; 30 °C; concentration(unknown compound) 7.9e-09 M, concentration(2-Naphthoic acid) 4e-07 to 2.5e-05 M, concentration(NADPH) 5e-05 M, Km(2-Naphthoic acid) 3.4e-07 ± 1.1e-07 M, Vmax 0.2917 ± 0.01667 s^-1
  NADPH + O2 + H+ + 2-Naphthoic acid => H2O + NADP+ + 6-Hydroxy-2-naphthoic acid; inhibited by HEPES; rate law Competitive inhibition; recombinant; 30 °C; concentration(HEPES) 0.005 to 0.3 M, concentration(unknown compound) 7.9e-09 M, concentration(2-Naphthoic acid) 4e-07 to 2.5e-05 M, Kd(HEPES) 0.029 ± 0.006 M, Ki(HEPES) 0.033 ± 0.023 M, concentration(NADPH) 5e-05 M
  O2 + NADPH + 2-Naphthoic acid + H+ => NADP+ + 6-Hydroxy-2-naphthoic acid + H2O; rate law Michaelis-Menten; recombinant; 30 °C; concentration(2-Naphthoic acid) 4e-07 to 2.5e-05 M, concentration(unknown compound) 7.9e-09 M, Km(2-Naphthoic acid) 7.3e-07 ± 5e-08 M, concentration(NADPH) 5e-05 M
  NADPH + H+ + 2-Naphthoic acid + O2 => 6-Hydroxy-2-naphthoic acid + NADP+ + H2O; rate law Michaelis-Menten; recombinant; 30 °C; concentration(unknown compound) 7.9e-09 M, concentration(2-Naphthoic acid) 4e-07 to 2.5e-05 M, Km(2-Naphthoic acid) 2.31e-06 ± 1.28e-06 M, concentration(NADPH) 5e-05 M
  NADPH + H+ + 2-Naphthoic acid + O2 => 6-Hydroxy-2-naphthoic acid + NADP+ + H2O; rate law Michaelis-Menten; recombinant; 30 °C; concentration(unknown compound) 7.9e-09 M, concentration(2-Naphthoic acid) 4e-07 to 2.5e-05 M, Km(2-Naphthoic acid) 3.96e-06 ± 1.41e-06 M, concentration(NADPH) 5e-05 M
  NADPH + H+ + O2 + 2-Naphthoic acid => NADP+ + 6-Hydroxy-2-naphthoic acid + H2O; rate law Michaelis-Menten; recombinant; 30 °C; concentration(2-Naphthoic acid) 4e-07 to 2.5e-05 M, concentration(NADPH) 5e-05 M, concentration(unknown compound) 7.9e-09 M, Km(2-Naphthoic acid) 1.047e-05 ± 3.94e-06 M
Sorghum bicolor: trans-cinnamate 4-monooxygenase (EC 1.14.14.91), CYP73A33 (Q94IP1), Por (P00388). Source: Structure and Function of the Cytochrome P450 Monooxygenase Cinnamate 4-hydroxylase from Sorghum bicolor (PMID 32332088).
  H+ + O2 + NADPH + 2-Naphthoic acid => H2O + NADP+ + 6-Hydroxy-2-naphthoic acid; rate law Michaelis-Menten; recombinant; 30 °C; Km(2-Naphthoic acid) 6.8e-07 ± 1.6e-07 M, concentration(unknown compound) 2.9e-08 M, concentration(NADPH) 5e-05 M, Vmax 0.006 ± 0.0003333 s^-1, concentration(2-Naphthoic acid) 4e-07 to 2.5e-05 M